The ER to Golgi Transport Factor (ER/G-TF) Family (TC 9.B.214)
============================================================

Transporter Classification Database family. Class 9: Incompletely Characterized Transport Systems; subclass 9.B: Putative transport proteins.

Secretory proteins are transported from the endoplasmic reticulum to the Golgi apparatus via COPII- coated intermediates. Yeast Erv29p is a transmembrane protein cycling between these compartments. It is conserved across eukaryotic species, with one ortholog found in each genome studied, including the surf-4 protein in mammals (Foley et al. 2007). Yeast Erv29p acts as a receptor, loading a specific subset of soluble cargo, including glycosylated alpha factor pheromone precursor and carboxypeptidase Y, into vesicles. As the eukaryotic secretory pathway is highly conserved, mammalian surf-4 may perform a similar role in the transport of unknown substrates. Foley et al. 2007 reported the membrane topology of yeast Erv29p, which they concluded contains four transmembrane domains with both termini exposed to the cytosol although the hydropathy plot suggests 7 or 8 TMSs. Two luminal loops may contain a recognition site for hydrophobic export signals on soluble cargo. Golgi enzymes are largely type II transmembrane proteins consisting of a short N-terminal cytosolic tail, a relatively short TMS and a lumenal 'stem/stalk' region which acts as a spacer between the catalytic domain and the lipid bilayer. The cytosolic tail, the TMS and the stem are responsible for the specific localisation of these enzymes within sub-Golgi compartments via multiple mechanisms. In addition, the catalytic domains of some Golgi enzymes are secreted as a consequence of proteolytic cleavage within their TMSs or stem regions (Welch and Munro 2019).